Proposed mechanism for the regulation of NRAS mutation-driven hematopoietic malignancies involves the CBL/JAK2/RAB27B signaling axis
Mechanisms for regulation of RAS palmitoylation and plasma membrane trafficking in hematopoietic malignancies. Fang Yu, et al. J Clin Invest. 2023 Jun 15;133(12). PMC10266771, F1

Deletion or loss-of-function mutations of CBL stabilize JAK2, leading to upregulation of the transcription of RAB27B. RAB27B facilitates NRAS trafficking to the plasma membrane and regulates its palmitoylation, thereby activating the RAS/RAF/MEK/ERK signaling pathway and promoting leukemogenesis

Text mining of the figure suggests these Homo sapiens genes: CBL, JAK2, RAB27B, NRAS, ZDHHC9
